MNXR176506: m7GpppN-mRNA hydrolase

Reaction: m7G5-pppR-mRNAs (MNXM1104796) + H2O (WATER) = 5'-Phospho-[mRNA] (MNXM12290) + N(7)-methyl-GDP (MNXM3884)
Not balanced or not checked.
Compounds:
- m7G5-pppR-mRNAs (MNXM1104796; seedM:cpd28511), C16H22N5O20P4*2, charge -3, SMILES [*]OP(=O)([O-])O[C@H]1[C@@H](O)[C@H]([*])O[C@@H]1COP(=O)([O-])OP(=O)([O-])OP(=O)([O-])OC[C@H]1O[C@@H]([N+]2=CN(C)C3=C2N=C(N)NC3=O)[C@H](O)[C@@H]1O
- H2O (WATER; mnx:WATER), H2O, charge 0, SMILES [H]O[H]
- 5'-Phospho-[mRNA] (MNXM12290; keggC:C20863), C15H26O19P3*3, charge 0, SMILES [*][C@@H]1O[C@H](COP(=O)(O)O[C@H]2[C@@H](O)[C@H]([*])O[C@@H]2COP(=O)(O)O[C@H]2[C@@H](O)[C@H]([*])O[C@@H]2COP(=O)(O)O)[C@@H](O)[C@H]1O
- N(7)-methyl-GDP (MNXM3884; chebi:63714), C11H15N5O11P2, charge -2, SMILES C[N+]1=CN([C@@H]2O[C@H](COP(=O)([O-])OP(=O)([O-])[O-])[C@@H](O)[C@H]2O)C2=C1C(=O)NC(N)=N2
EC numbers: 3.6.1.62 (5'-(N(7)-methylguanosine 5'-triphospho)-[mRNA] hydrolase)

The same reaction in each source database:
- ModelSEED rxn23193 (m7GpppN-mRNA hydrolase; RXN-12817.c): H2O + m7G5-pppR-mRNAs = 2 H+ + 7-Methylguanosine 5'-diphosphate + mRNAs-with-5-monophosphate
